EC 3.2.1.15: polygalacturonase (BRENDA) (part 7 of 10)
Reaction: Random hydrolysis of (1->4)-alpha-D-galactosiduronic linkages in pectate and other galacturonans

Protein in Evansstolkia leycettana: A0A221LFZ6 [Li 2017]
Substrates and products in Evansstolkia leycettana: citrus pectin + H2O -> ? (20-40% esterified pectin, about 80% activity compared to polygalacturonic acid) [Li 2017]; citrus pectin + H2O -> ? (50-70% esterified pectin, about 50% activity compared to polygalacturonic acid) [Li 2017]; citrus pectin + H2O -> ? (more than 85% esterified pectin, about 5% activity compared to polygalacturonic acid) [Li 2017]; polygalacturonic acid + H2O -> D-(+)-galacturonic acid + ? (100% activity) [Li 2017]
Post-translational modification in Evansstolkia leycettana: glycoprotein (the enzyme has seven putative N-glycosylation sites) [Li 2017]
Subunits in Evansstolkia leycettana: x * 38000, SDS-PAGE [Li 2017]; x * 37600, calculated from amino acid sequence [Li 2017]
pH optimum in Evansstolkia leycettana: 3.5 [Li 2017]
pH range in Evansstolkia leycettana: 2.5-5 (about 35% activity at pH 2.5, about 70% activity at pH 3.0, 100% activity at pH 3.5, about 93% activity at pH 4.0, about 90% activity at pH 4.5, about 30% activity at pH 5.0) [Li 2017]
Temperature optimum in Evansstolkia leycettana: 70 °C [Li 2017]
Temperature range in Evansstolkia leycettana: 50-80 °C (about 40% activity at 50°C, about 75% activity at 60°C, 100% activity at 70°C, about 60% activity at 80°C, less than 10% activity at 40°C or 90°C) [Li 2017]
pI in Evansstolkia leycettana: 5.1 (calculated from amino acid sequence) [Li 2017]
pH stability in Evansstolkia leycettana: 2-8 (the enzyme retains about 80% activity after 1 h incubation at pH 2.0-8.0) [Li 2017]
Thermal stability in Evansstolkia leycettana: 60-80 °C (the enzyme retains about 70%, 40% and 10% activity after 1 h at 60°C, 70°C and 80°C, respectively) [Li 2017]
Cloning in Evansstolkia leycettana: expressed in Pichia pastoris GS115 cells [Li 2017]
Application in Evansstolkia leycettana: food industry (the enzyme is used for grape juice clarification) [Li 2017]
Names used in Evansstolkia leycettana: endo-TePG28b [Li 2017]

Protein in Bacillus sp. (in: Bacteria): No. P-4-N [Horikoshi 1972]
Substrates and products in Bacillus sp. (in: Bacteria): pectic acid + H2O -> galacturonic acid oligomers [Horikoshi 1972]; polygalacturonate + H2O -> oligogalacturonates (product: liberation of digalacturonic acid, trigalacturonic acid and tetragalacturonic acid after 10 min. After 2 h, tetragalacturonic acid disappears with concomitant accumulation of galacturonate) [Horikoshi 1972]
Metals and ions in Bacillus sp. (in: Bacteria): Ca2+ (maximal activation at 1 mM) [Horikoshi 1972]
Inhibitors (-) in Bacillus sp. (in: Bacteria): EDTA (10 mM, complete inactivation) [Horikoshi 1972]; NaCl (0.3 M, complete inactivation) [Horikoshi 1972]; PCMB (0.1 M, complete inactivation) [Horikoshi 1972]; Urea (8 M, complete inactivation) [Horikoshi 1972]
Molecular weight in Bacillus sp. (in: Bacteria): 60000-70000 Da (gel filtration) [Horikoshi 1972]
pH optimum in Bacillus sp. (in: Bacteria): 10-10.5 [Horikoshi 1972]
pH range in Bacillus sp. (in: Bacteria): 8.5-12 (pH 8.5: about 30% of maximal activity, pH 12.0: about 40% of maximal activity) [Horikoshi 1972]
Temperature range in Bacillus sp. (in: Bacteria): 50-70 °C (50°C: about 30% of maximal activity, 70°C: about 70% of maximal activity) [Horikoshi 1972]
pH stability in Bacillus sp. (in: Bacteria): 4.5 (70°C, 10 min, 40% loss of activity) [Horikoshi 1972]; 6.5 (70°C, 10 min, most stable at) [Horikoshi 1972]; 11 (70°C, 10 min, 70% loss of activity) [Horikoshi 1972]
Thermal stability in Bacillus sp. (in: Bacteria): 80 °C (5 min, 80% of the activity remains) [Horikoshi 1972]
Stability in Bacillus sp. (in: Bacteria): Ca2+ stabilizes [Horikoshi 1972]

Protein in Aspergillus giganteus: studied in [Pedrolli 2008]
Substrates and products in Aspergillus giganteus: citrus pectin + H2O -> ? [Pedrolli 2008]; no activity with glucose, sugarcane bagasse, oat bran and wheat bran [Pedrolli 2008]; polygalacturonic acid + H2O -> ? [Pedrolli 2008]
Activators (+) in Aspergillus giganteus: greater production of PG activity in shaking than in standing culture [Pedrolli 2008]
Specific activity in Aspergillus giganteus: 1.28 µmol/min/mg (with apple pomace as the carbon source) [Pedrolli 2008]; 3.01 µmol/min/mg (with galacturonic acid as the carbon source) [Pedrolli 2008]; 4.81 µmol/min/mg (with orange waste as the carbon source) [Pedrolli 2008]; 7.24 µmol/min/mg (with polygalacturonic acid as the carbon source) [Pedrolli 2008]; 7.35 µmol/min/mg (with citrus pectin as the carbon source) [Pedrolli 2008]
pH optimum in Aspergillus giganteus: 3.5 (highest extracellular activity on citrus pectin as sole carbon source obtained in 4.5-day-old cultures. On orange bagasse, highest extracellular activity obtained in 3.5-day-old cultures at pH 6.0. Optimal polygalacturonase activity in assays conducted at pH 5.5-6.5) [Pedrolli 2008]
pH range in Aspergillus giganteus: 3-10 (with pectin as the carbon source) [Pedrolli 2008]
Temperature optimum in Aspergillus giganteus: 30 °C (highest extracellular activity on citrus pectin as sole carbon source obtained in 4.5-day-old cultures and on orange waste in 3.5-day-old cultures. Optimal polygalacturonase activity in assays conducted at 55-60°C) [Pedrolli 2008]
Temperature range in Aspergillus giganteus: 20-30 °C [Pedrolli 2008]
pH stability in Aspergillus giganteus: 4.5-8 (more than 90% of PG activity remains after 24 h in citrus pectin and orange waste, incubation in orange waste gives better results than incubation in citrus pectin at extreme pHs) [Pedrolli 2008]
Thermal stability in Aspergillus giganteus: 55 °C (after 50 min of incubation in citrus pectin, it maintains 80% of its activity, half-life at 90 min. Half-life in orange waste is only 10 min) [Pedrolli 2008]
Application in Aspergillus giganteus: food industry (the enzyme has a considerable potential for commercial application, primarily in the food and animal feedstock industries, due to features such as its optimum activity in acid medium, which remains at a high level at neutral pH, and good pH and temperature stability. The utilization of orange waste in PG production leads to an increase in yield with a reduction in process cost. Moreover, it adds value to the waste from the orange juice industry) [Pedrolli 2008]

Protein in Prunus domestica subsp. insititia: Q1A230 [Iglesias-Fernandez 2007]
Substrates and products in Prunus domestica subsp. insititia: polygalacturonic acid + H2O -> ? [Iglesias-Fernandez 2007]
Activators (+) in Prunus domestica subsp. insititia: ethylene (stimulates PG activity and PG1 expression in early fruits) [Iglesias-Fernandez 2007]; level of PG1 mRNA is stimulated in sepals, petals, and stamens during the flower-opening process. Expression of the gene is high during pistil-development phases, showing a decreasing trend toward flower opening and an increase in senescence. During maturation and ripening, levels of PG1 mRNA are the highest of all those quantified during fruit development. PG1 transcription is strongly activated during seed maturation and drying [Iglesias-Fernandez 2007]
Source tissue in Prunus domestica subsp. insititia: endocarp [Iglesias-Fernandez 2007]; exocarp [Iglesias-Fernandez 2007]; fruit [Iglesias-Fernandez 2007]; mesocarp [Iglesias-Fernandez 2007]; tegument and funiculus [Iglesias-Fernandez 2007]; petal [Iglesias-Fernandez 2007]; seed [Iglesias-Fernandez 2007]; sepal [Iglesias-Fernandez 2007]; stamen [Iglesias-Fernandez 2007]; vascular bundle [Iglesias-Fernandez 2007]
Molecular weight in Prunus domestica subsp. insititia: 41500 Da (sequence analysis) [Iglesias-Fernandez 2007]
Cloning in Prunus domestica subsp. insititia: into the pGEM1-T Easy vector, using DH5alpha Escherichia coli cells as the host [Iglesias-Fernandez 2007]
Names used in Prunus domestica subsp. insititia: PG1 [Iglesias-Fernandez 2007]

Protein in Malus domestica: cultivar Golden Delicious [Jurick 2009]
Natural substrates and products in Malus domestica: polygalacturonate + H2O -> oligogalacturonates [Jurick 2009]
Substrates and products in Malus domestica: sodium polypectate + H2O -> ? [Jurick 2009]
Metals and ions in Malus domestica: Fe2+ (130% relative activity at 1 mM) [Jurick 2009]; Mg2+ (111% relative activity at 1 mM) [Jurick 2009]
Inhibitors (-) in Malus domestica: Ca2+ (85.1% residual activity at 1 mM) [Jurick 2009]; Mn2+ (87.3% residual activity at 1 mM) [Jurick 2009]
Specific activity in Malus domestica: 0.0319 µmol/min/mg (crude extract, in 100 mM sodium acetate, pH 5.5, containing 0.4% polygalacturonic acid, at 20°C) [Jurick 2009]; 0.102 µmol/min/mg (after purification, in 100 mM sodium acetate, pH 5.5, containing 0.4% polygalacturonic acid, at 20°C) [Jurick 2009]
Function in Malus domestica: physiological function (polygalacturonase plays a role in Penicillium solitum-mediated decay of apple fruit) [Jurick 2009]
Source tissue in Malus domestica: fruit [Jurick 2009]
Molecular weight in Malus domestica: 50000 Da (SDS-PAGE) [Jurick 2009]
pH optimum in Malus domestica: 4-5 [Jurick 2009]
pH range in Malus domestica: 3-7 [Jurick 2009]
Thermal stability in Malus domestica: 2-75 °C (polygalacturonase is highly active at 20 and 37°C but is also detectable at 2, 50, and 75°C. No activity is detected following incubation in boiling water for 15 s) [Jurick 2009]
Purification in Malus domestica: ammonium sulfate precipitation, Sephacryl S-200 gel filtration, and CM-Sephadex gel filtration [Jurick 2009]
Names used in Malus domestica: endopolygalacturonase [Jurick 2009]

Protein in Naganishia albida: var. albidus [Federici 1985]
Substrates and products in Naganishia albida: polygalacturonate + H2O -> oligogalacturonates [Federici 1985]
Inhibitors (-) in Naganishia albida: Cd2+ (5 mM, complete inhibition) [Federici 1985]; Hg2+ [Federici 1985]; Pb2+ (5 mM, complete inhibition) [Federici 1985]
Localisation in Naganishia albida: extracellular [Federici 1985]
Subunits in Naganishia albida: monomer (1 * 41000, SDS-PAGE) [Federici 1985]
Molecular weight in Naganishia albida: 41000 Da (gel filtration) [Federici 1985]
pH optimum in Naganishia albida: 3.8 [Federici 1985]
pH range in Naganishia albida: 3.5-4.5 (pH 3.5: about 60% of maximal activity, 50°C: about 50% of maximal activity) [Federici 1985]
Temperature optimum in Naganishia albida: 37 °C [Federici 1985]
Temperature range in Naganishia albida: 25-50 °C (about 50% of maximal activity at 25°C and 50°C) [Federici 1985]
pH stability in Naganishia albida: 4-8 (stable) [Federici 1985]
Thermal stability in Naganishia albida: 40 °C (stable up to) [Federici 1985]; 55 °C (10 min, complete inactivation) [Federici 1985]

Protein in Botryosphaeria berengeriana: studied in [Miyairi 1994]
Substrates and products in Botryosphaeria berengeriana: alpha-D-galacturonosyl-(1,4)-O-alpha-D-galacturonosyl-(1,4)-O-alpha-D-galacturonate + H2O -> digalacturonic acid + galacturonate (slight activity) [Miyairi 1994]; alpha-D-galacturonosyl-(1,4)-O-alpha-D-galacturonosyl-(1,4)-O-alpha-D-galacturonosyl-(1,4)-O-alpha-D-galacturonate + H2O -> alpha-D-galacturonosyl-(1,4)-O-alpha-D-galacturonosyl-(1,4)-O-alpha-D-galacturonate + D-galacturonate [Miyairi 1994]; alpha-D-galacturonosyl-(1,4)-O-alpha-D-galacturonosyl-(1,4)-O-alpha-D-galacturonosyl-(1,4)-O-alpha-D-galacturonosyl-(1,4)-O-alpha-D-galacturonate + H2O -> alpha-D-galacturonosyl-(1,4)-O-alpha-D-galacturonosyl-(1,4)-O-alpha-D-galacturonate + alpha-D-galacturonosyl-(1,4)-O-alpha-D-galacturonate [Miyairi 1994]; alpha-D-galacturonosyl-(1,4)-O-alpha-D-galacturonosyl-(1,4)-O-alpha-D-galacturonosyl-(1,4)-O-alpha-D-galacturonosyl-(1,4)-O-alpha-D-galacturonosyl-(1,4)-O-alpha-D-galacturonate + H2O -> alpha-D-galacturonosyl-(1,4)-O-alpha-D-galacturonosyl-(1,4)-O-alpha-D-galacturonosyl-(1,4)-O-alpha-D-galacturonosyl-(1,4)-O-alpha-D-galacturonate + alpha-D-galacturonosyl-(1,4)-O-alpha-D-galacturonosyl-(1,4)-O-alpha-D-galacturonate + alpha-D-galacturonosyl-(1,4)-O-alpha-D-galacturonate [Miyairi 1994]; alpha-D-galacturonosyl-(1,4)-O-alpha-D-galacturonosyl-(1,4)-O-alpha-D-galacturonosyl-(1,4)-O-alpha-D-galacturonosyl-(1,4)-O-alpha-D-galacturonosyl-(1,4)-O-alpha-D-galacturonosyl-(1,4)-O-alpha-D-galacturonate + H2O -> ? [Miyairi 1994]; polygalacturonate + H2O -> oligogalacturonates [Miyairi 1994]
Specific activity in Botryosphaeria berengeriana: 129 µmol/min/mg [Miyairi 1994]
Subunits in Botryosphaeria berengeriana: x * 38000, SDS-PAGE [Miyairi 1994]
Molecular weight in Botryosphaeria berengeriana: 38000 Da (x * 38000, SDS-PAGE) [Miyairi 1994]
pH optimum in Botryosphaeria berengeriana: 4.9 [Miyairi 1994]
Temperature optimum in Botryosphaeria berengeriana: 60 °C [Miyairi 1994]
pH stability in Botryosphaeria berengeriana: 5-7 (30°C, 10 h, stable) [Miyairi 1994]
Thermal stability in Botryosphaeria berengeriana: 38 °C (pH 5.5, 15 min, stable up to) [Miyairi 1994]; 60 °C (pH 5.5, 15 min, complete loss of activity) [Miyairi 1994]

Protein in Aspergillus carbonarius: studied in [Nakkeeran 2008, Nakkeeran 2010]
Substrates and products in Aspergillus carbonarius: polygalacturonic acid + H2O -> ? [Nakkeeran 2008]; polygalacturonate + H2O -> oligogalacturonates [Nakkeeran 2010]
Specific activity in Aspergillus carbonarius: 2350 µmol/min/mg (enzyme purified from culture broth by centrifugation, with 10 kDa ultrafiltration membrane, 450 nm microfiltration membrane and 50 kDa ultrafiltration membrane, 1.98fold) [Nakkeeran 2008]; 3030 µmol/min/mg (enzyme purified from culture broth with 500 kDa ultrafiltration membrane) [Nakkeeran 2008]; 3130 µmol/min/mg (enzyme purified from culture broth with 100 kDa ultrafiltration membrane) [Nakkeeran 2008]; 3230 µmol/min/mg (enzyme purified from culture broth with 25 kDa ultrafiltration membrane) [Nakkeeran 2008]; 3530 µmol/min/mg (enzyme purified from culture broth with 50 kDa ultrafiltration membrane) [Nakkeeran 2008]; 4380 µmol/min/mg (enzyme purified from culture broth with 200 nm microfiltration membrane) [Nakkeeran 2008]; 4440 µmol/min/mg (enzyme purified from culture broth with 450 nm microfiltration membrane) [Nakkeeran 2008]; 5590 µmol/min/mg (enzyme purified from culture broth with 450 nm microfiltration membrane and 50 kDa ultrafiltration membrane, 4.69fold) [Nakkeeran 2008]; 6120 µmol/min/mg (enzyme purified from culture broth with 10 kDa ultrafiltration membrane, 450 nm microfiltration membrane and 50 kDa ultrafiltration membrane, 5.14fold) [Nakkeeran 2008]
Purification in Aspergillus carbonarius: by centrifugation, microfiltration and ultrafiltration [Nakkeeran 2008]; alginate affinity precipitation and ultrafiltration [Nakkeeran 2010]
Names used in Aspergillus carbonarius: endopolygalacturonase [Nakkeeran 2010]

Protein in Wickerhamomyces anomalus: isolated from the citrus fruit peels in the province of Misiones, Argentina [Martos 2014]
Substrates and products in Wickerhamomyces anomalus: the purified enzyme is able to macerate cassava tissues [Martos 2014]; polygalacturonic acid + H2O -> ? [Martos 2014]
Metals and ions in Wickerhamomyces anomalus: Cu2+, Fe3+, Mg2+, Mn2+, and Zn2+ do not show any significant effect on the enzyme activity [Martos 2014]
Inhibitors (-) in Wickerhamomyces anomalus: K+ [Martos 2014]; Mg2+ [Martos 2014]
Specific activity in Wickerhamomyces anomalus: 258 µmol/min/mg (partially purified enzyme, pH 5.0, 30°C) [Martos 2014]
Localisation in Wickerhamomyces anomalus: extracellular (the enzyme is secreted) [Martos 2014]
Subunits in Wickerhamomyces anomalus: x * 43000, SDS-PAGE [Martos 2014]
Molecular weight in Wickerhamomyces anomalus: 43000 Da (x * 43000, SDS-PAGE) [Martos 2014]
pH optimum in Wickerhamomyces anomalus: 4.2 [Martos 2014]
Temperature optimum in Wickerhamomyces anomalus: 30 °C (assay at) [Martos 2014]
pH stability in Wickerhamomyces anomalus: 3-6.5 (purified enzyme, 49°C, 10 h, stable at) [Martos 2014]
Thermal stability in Wickerhamomyces anomalus: 37-49 °C (purified enzyme, pH 3.0-6.5, 10 h, stable at) [Martos 2014]
Purification in Wickerhamomyces anomalus: native enzyme from culture supernatant to homogeneity by anion exchange chromatography, gel filtration, and dialysis, and cation exchange chromatography [Martos 2014]

Protein in Penicillium sp. CGMCC 1669: studied in [Tu 2016]
Natural substrates and products in Penicillium sp. CGMCC 1669: pectate + H2O -> ? [Tu 2016]; pectin + H2O -> ? [Tu 2016]; polygalacturonate + H2O -> oligogalacturonates [Tu 2016]
Variants in Penicillium sp. CGMCC 1669: H58Y (the mutant shows improved thermostability and catalytic efficiency compared to the wild type enzyme) [Tu 2016]; H58Y/T71Y/T304Y (the mutant shows improved thermostability and catalytic efficiency compared to the wild type enzyme) [Tu 2016]; T304Y (the mutant shows improved thermostability and catalytic efficiency compared to the wild type enzyme) [Tu 2016]; T71Y (the mutant shows improved thermostability and catalytic efficiency compared to the wild type enzyme) [Tu 2016]
pH optimum in Penicillium sp. CGMCC 1669: 4-4.5 [Tu 2016]
Temperature optimum in Penicillium sp. CGMCC 1669: 40 °C [Tu 2016]
Thermal stability in Penicillium sp. CGMCC 1669: 30-56 °C (the enzyme retains about 90% activity after 30 min at 30-45°C. The activity drops to about 70%, 40% and less than 10% after 30 min at 45°C, 50°C and 55°C, respectively. The melting temperature is 56°C) [Tu 2016]
Cloning in Penicillium sp. CGMCC 1669: expressed in Pichia pastoris GS115 cells [Tu 2016]
Purification in Penicillium sp. CGMCC 1669: HiTrap Q column chromatography [Tu 2016]
Names used in Penicillium sp. CGMCC 1669: endo-polygalacturonase [Tu 2016]; PG63 [Tu 2016]

Protein in Aureobasidium pullulans: studied in [Sakai 1985, Stratilova 2006]
Substrates and products in Aureobasidium pullulans: the enzyme has low protopectinase activity [Sakai 1985]; polygalacturonate + H2O -> oligogalacturonates [Sakai 1985]
Activators (+) in Aureobasidium pullulans: produced only in the first phases of cultivation in acidic medium [Stratilova 2006]
Subunits in Aureobasidium pullulans: x * 42000, calculation from amino acid composition [Sakai 1985]
Molecular weight in Aureobasidium pullulans: 42000 Da (x * 42000, calculation from amino acid composition) [Sakai 1985]
pH optimum in Aureobasidium pullulans: 4.5 [Sakai 1985]
pH range in Aureobasidium pullulans: 4-6 (pH 4.0: about 40% of maximal activity, pH 6.0: about 25% of maximal activity) [Sakai 1985]
Temperature optimum in Aureobasidium pullulans: 50-60 °C [Sakai 1985]
Temperature range in Aureobasidium pullulans: 37-65 °C (about 50% of maximal activity at 37°C and at 65°C) [Sakai 1985]
pH stability in Aureobasidium pullulans: 4-6 (37°C, 30 min, stable) [Sakai 1985]
Thermal stability in Aureobasidium pullulans: 40 °C (pH 5.0, 30 min, stable below) [Sakai 1985]; 75 °C (pH 5.0, 30 min, enzyme loses most of its activity) [Sakai 1985]
Application in Aureobasidium pullulans: function of polygalacturonase in the colonization of plant material rather than in the destruction of plant [Stratilova 2006]

Protein in Acrocylindrium sp.: studied in [Kimura 1973]
Substrates and products in Acrocylindrium sp.: alpha-D-galacturonosyl-(1,4)-O-alpha-D-galacturonate + H2O -> D-galacturonic acid (hydrolysis is undetectable) [Kimura 1973]; alpha-D-galacturonosyl-(1,4)-O-alpha-D-galacturonosyl-(1,4)-O-alpha-D-galacturonate + H2O -> digalacturonic acid + galacturonate (hydrolyis is undetectable) [Kimura 1973]; alpha-D-galacturonosyl-(1,4)-O-alpha-D-galacturonosyl-(1,4)-O-alpha-D-galacturonosyl-(1,4)-O-alpha-D-galacturonate + H2O -> alpha-D-galacturonosyl-(1,4)-O-alpha-D-galacturonosyl-(1,4)-O-alpha-D-galacturonate + D-galacturonate [Kimura 1973]; alpha-D-galacturonosyl-(1,4)-O-alpha-D-galacturonosyl-(1,4)-O-alpha-D-galacturonosyl-(1,4)-O-alpha-D-galacturonosyl-(1,4)-O-alpha-D-galacturonate + H2O -> alpha-D-galacturonosyl-(1,4)-O-alpha-D-galacturonosyl-(1,4)-O-alpha-D-galacturonate + alpha-D-galacturonosyl-(1,4)-O-alpha-D-galacturonate (product: or tetragalacturonic acid + galacturonate) [Kimura 1973]; polygalacturonate + H2O -> oligogalacturonates [Kimura 1973]
KM in Acrocylindrium sp.: 4.8 mM for alpha-D-galacturonosyl-(1,4)-O-alpha-D-galacturonosyl-(1,4)-O-alpha-D-galacturonosyl-(1,4)-O-alpha-D-galacturonosyl-(1,4)-O-alpha-D-galacturonate [Kimura 1973]; 8.4 mM for alpha-D-galacturonosyl-(1,4)-O-alpha-D-galacturonosyl-(1,4)-O-alpha-D-galacturonosyl-(1,4)-O-alpha-D-galacturonate [Kimura 1973]
Source tissue in Acrocylindrium sp.: culture medium [Kimura 1973]
pH optimum in Acrocylindrium sp.: 4.2 [Kimura 1973]
pH stability in Acrocylindrium sp.: 2.5-7.5 (30°C, 24 h, stable) [Kimura 1973]; 9 (30°C, 24 h, 50% inactivation) [Kimura 1973]
Thermal stability in Acrocylindrium sp.: polygalacturonic acid protects the enzyme from heat inactivation [Kimura 1973]; 40 °C (stable up to) [Kimura 1973]

Protein in Neurospora crassa: studied in [Deuel 1958, De Lourdes 1991]
Substrates and products in Neurospora crassa: polygalacturonate + H2O -> oligogalacturonates [Deuel 1958, De Lourdes 1991]; pectic acid + H2O -> galacturonic acid oligomers [De Lourdes 1991]; pectin + H2O -> ? [De Lourdes 1991]
Inhibitors (-) in Neurospora crassa: polypectate (substrate inhibition at high concentrations) [De Lourdes 1991]
Post-translational modification in Neurospora crassa: glycoprotein (contains 38% carbohydrate) [De Lourdes 1991]
Subunits in Neurospora crassa: monomer (1 * 37000, SDS-PAGE) [De Lourdes 1991]
Molecular weight in Neurospora crassa: 36600 Da (gel filtration) [De Lourdes 1991]; 37000 Da (1 * 37000, SDS-PAGE) [De Lourdes 1991]
pH optimum in Neurospora crassa: 6 [De Lourdes 1991]
Temperature optimum in Neurospora crassa: 45 °C [De Lourdes 1991]
Thermal stability in Neurospora crassa: 55 °C (half-life: 4 min) [De Lourdes 1991]; 60 °C (half-life: 1.2 min) [De Lourdes 1991]
Storage in Neurospora crassa: -20°C, good stability [De Lourdes 1991]

Protein in Uapaca kirkiana: studied in [Muchuweti 2005]
Substrates and products in Uapaca kirkiana: pectin + H2O -> ? [Muchuweti 2005]
Metals and ions in Uapaca kirkiana: BaCl2 (maximal activity at 0.1 mM) [Muchuweti 2005]; CaCl2 (maximal activity at 0.15 mM) [Muchuweti 2005]; MgCl2 (maximal activity at 0.25 mM) [Muchuweti 2005]; NaCl (maximal activity at 0.1 mM) [Muchuweti 2005]
KM in Uapaca kirkiana: KM-value for pectin is 0.123 mg/ml, at pH 4.0 and 37°C [Muchuweti 2005]
Specific activity in Uapaca kirkiana: 0.00199 µmol/min/mg (in crude extract from unripe fruit) [Muchuweti 2005]; 0.00664 µmol/min/mg (in cride extract from ripe fruit) [Muchuweti 2005]
Source tissue in Uapaca kirkiana: fruit (ripe) [Muchuweti 2005]
pH optimum in Uapaca kirkiana: 4 [Muchuweti 2005]
pH range in Uapaca kirkiana: 3-7 (pH 3.0: about 25% of maximal activity, pH 7.0: about 50% of maximal activity) [Muchuweti 2005]
Temperature optimum in Uapaca kirkiana: 37 °C [Muchuweti 2005]
Temperature range in Uapaca kirkiana: 20-50 °C (20°C: about 50% of maximal activity, 50°C: about 40% of maximal activity) [Muchuweti 2005]

Protein in Trametes versicolor: studied in [Do Rosario Freixo 2008]
Substrates and products in Trametes versicolor: pectin + H2O -> oligogalacturonides [Do Rosario Freixo 2008]; polygalacturonic acid + H2O -> ? [Do Rosario Freixo 2008]
Activators (+) in Trametes versicolor: amount of pectin in tomato pomace is high enough to obtain high levels of polygalacturonase. Production of polygalacturonase grown on pectin as a sole carbon source, increases with the time of cultivation [Do Rosario Freixo 2008]
Specific activity in Trametes versicolor: 14.5 µmol/min/mg (grown on tomato pomace, third day of culture) [Do Rosario Freixo 2008]; 147 µmol/min/mg (enzyme 9.97fold purified, in the presence of 2 mM imidazole) [Do Rosario Freixo 2008]; 178.2 µmol/min/mg (enzyme 12.34fold purified, in the presence of 4 mM imidazole) [Do Rosario Freixo 2008]; 248 µmol/min/mg (grown on pectin as a sole carbon source) [Do Rosario Freixo 2008]
Subunits in Trametes versicolor: x * 63300, SDS-PAGE, x * 43000, SDS-PAGE, x * 30000, SDS-PAGE [Do Rosario Freixo 2008]
Molecular weight in Trametes versicolor: 30000 Da (x * 63300, SDS-PAGE, x * 43000, SDS-PAGE, x * 30000, SDS-PAGE) [Do Rosario Freixo 2008]; 43000 Da (x * 63300, SDS-PAGE, x * 43000, SDS-PAGE, x * 30000, SDS-PAGE) [Do Rosario Freixo 2008]; 63300 Da (x * 63300, SDS-PAGE, x * 43000, SDS-PAGE, x * 30000, SDS-PAGE) [Do Rosario Freixo 2008]
pH range in Trametes versicolor: 6-8 [Do Rosario Freixo 2008]
Purification in Trametes versicolor: one-step purification at pH 6.0 by immobilized metal affinity chromatography in the presence of 2 mM (4 mM) imidazole in the equilibration buffer, final recovery of enzyme activity of 100% (50%), about 10fold (12fold) purified. 5.3 and 3.4fold purified at pH 6.0 and 8.0 on affinity column. Purification factors of 7.2 and 5.3fold by using immobilized metal chelates containing short and long spacer arms, respectively [Do Rosario Freixo 2008]

Protein in Moniliophthora perniciosa: E2LXX6 (genes MpPG1, MpPG2 and MpPG3. Isozymes MpPG1and MpPG3 corresponds to exo-polygalacturonases, EC 3.2.1.67, while isozyme MpPG2 corresponds to endo-polygalacturonase) [Argolo Santos Carvalho 2013]
Function in Moniliophthora perniciosa: evolution (the isozyme sequence contains a conserved domain of glycosyl hydrolase family 28/polygalacturonases) [Argolo Santos Carvalho 2013]; metabolism (isozyme protein-protein interaction network analysis, overview) [Argolo Santos Carvalho 2013]; active site cleft residues are identified: D210 for MpPG2 as general acid catalyst, residues D190/D211, as general base catalyst, and residue H232 which is involved in the regeneration of the acid-base equilibrium of the catalytic aspartate [Argolo Santos Carvalho 2013]; physiological function (the isozyme expression is mainly regulated by fermentable carbon sources galactose and mannose) [Argolo Santos Carvalho 2013]
Source tissue in Moniliophthora perniciosa: mycelium (the isozyme MpPG2 shows different expression pattern from exo-polygalacturonase isozymes, dependent on the medium composition, overview) [Argolo Santos Carvalho 2013]
Post-translational modification in Moniliophthora perniciosa: glycoprotein (isozyme MpPG2 contains two probable glycosylation sites) [Argolo Santos Carvalho 2013]; isozyme MpPG2 contains one putative acetylation site and one putative SUMOylation site [Argolo Santos Carvalho 2013]; phosphoprotein (isozyme MpPG2 contains 18 putative phosphorylation sites (3 Thr, 14 Ser, 1 Tyr)) [Argolo Santos Carvalho 2013]
Subunits in Moniliophthora perniciosa: x * 38530, about, sequence calculation [Argolo Santos Carvalho 2013]
Molecular weight in Moniliophthora perniciosa: 38530 Da (x * 38530, about, sequence calculation) [Argolo Santos Carvalho 2013]
pI in Moniliophthora perniciosa: 4.41 (sequence calculation) [Argolo Santos Carvalho 2013]
Cloning in Moniliophthora perniciosa: isozyme MpPG2, DNA and amino acid sequence determination and analysis [Argolo Santos Carvalho 2013]
Names used in Moniliophthora perniciosa: MpPG2 [Argolo Santos Carvalho 2013]

Protein in Penicillium capsulatum: studied in [Gillespie 1989, Gillespie 1990]
Substrates and products in Penicillium capsulatum: polygalacturonate + H2O -> oligogalacturonates [Gillespie 1989, Gillespie 1990]; pectin + H2O -> ? [Gillespie 1990]
Inhibitors (-) in Penicillium capsulatum: polygalacturonic acid (substrate inhibition above 5 mg/ml) [Gillespie 1989]
KM in Penicillium capsulatum: Km-value for polygalacturonate is 4 mg/ml [Gillespie 1989]
Localisation in Penicillium capsulatum: extracellular [Gillespie 1990]
Subunits in Penicillium capsulatum: monomer (1 * 56500, SDS-PAGE) [Gillespie 1990]
Molecular weight in Penicillium capsulatum: 51600 Da (gel filtration) [Gillespie 1990]; 56500 Da (1 * 56500, SDS-PAGE) [Gillespie 1990]
pH optimum in Penicillium capsulatum: 4.7 [Gillespie 1989, Gillespie 1990]
Temperature optimum in Penicillium capsulatum: 62 °C [Gillespie 1989, Gillespie 1990]
Thermal stability in Penicillium capsulatum: 60 °C (half-life: 3.8 min) [Gillespie 1989, Gillespie 1990]; 70 °C (half-life: 1 min) [Gillespie 1989, Gillespie 1990]

References:
[Gillespie 1989] Gillespie, A.M.; Coughlan, M.P. The pectin-degrading system of Penicillium capsulatum: characterization of an extracellular polygalacturonase from solid-state cultures (1989), Biochem. Soc. Trans., 17, 384-385.
[Sakai 1985] Sakai, T.; Takaoka, A. Purification, crystallization, and some properties of endo-polygalacturonase from Aureobasidium pullulans (1985), Agric. Biol. Chem., 49, 449-458.
[Federici 1985] Federici, F. Production, purification and partial characterization of an endopolygalacturonase from Cryptococcus albidus var. albidus (1985), Antonie van Leeuwenhoek, 51, 139-150.
[Kimura 1973] Kimura, H.; Uchino, F.; Mizushima, S. Properties of a polygalacturonase produced by Acrocylindrium (1973), J. Gen. Microbiol., 74, 127-137.
[Horikoshi 1972] Horikoshi, K. Production of alkaline enzymes by alkalophilic microorganisms (1972), Agric. Biol. Chem., 36, 285-293.
[Deuel 1958] Deuel, H.; Stutz, E. Pectic substances and pectic enzymes (1958), Adv. Enzymol. Relat. Subj. Biochem., 20, 341-382.
[De Lourdes 1991] De Lourdes, M.; Polizeli, T.M.; Jorge, J.A.; Terenzi, H.F. Pectinase production by Neurospora crassa: purification and biochemical characterization of extracellular polygalacturonase activity (1991), J. Gen. Microbiol., 137, 1815-1823.
[Miyairi 1994] Miyairi, K.; Matsue, T.; Kagawa, O.; Kutsuzawa, T.; Okuno, T. Purification and characterization of an endopolygalacturonase from Physalospora piricola (1994), Biosci. Biotechnol. Biochem., 58, 1909-1910.
[Gillespie 1990] Gillespie, A.M.; Cook, K.; Coughlan, M.P. Characterization of an endopolygalacturonase produced by solid-state cultures of the aerobic fungus Penicillium capsulatum (1990), J. Biotechnol., 13, 279-292.
[Muchuweti 2005] Muchuweti, M.; Moyo, E.; Mushipe, S. Some properties of the polygalacturonase from four Zimbabwean wild fruits (Uapaca kirkiana, Zizphus mauritiana, Tamarindus indica and Berchemia discolor fruits) (2005), Food chem., 90, 655-661.
[Stratilova 2006] Stratilova, E.; Dzurova, M.; Breierova, E.; Omelkova, J. Production and biochemical characterization of polygalacturonases produced by Aureobasidium pullulans from forest soil (2006), Ann. Microbiol., 56, 35-40.
[Pedrolli 2008] Pedrolli, D.B.; Gomes, E.; Monti, R.; Carmona, E.C. Studies on productivity and characterization of polygalacturonase from Aspergillus giganteus submerged culture using citrus pectin and orange waste (2008), Appl. Biochem. Biotechnol., 144, 191-200.
[Iglesias-Fernandez 2007] Iglesias-Fernandez, R.; Matilla, A.J.; Rodriguez-Gacio, M.C.; Fernandez-Otero, C.; de la Torre, F. The polygalacturonase gene PdPG1 is developmentally regulated in reproductive organs of Prunus domestica L. subsp. insititia (2007), Plant Sci., 172, 763-772.
[Nakkeeran 2008] Nakkeeran, E.; Subramanian, R.; Umesh Kumar, S. Improving specific activity of Aspergillus carbonarius polygalacturonase using polymeric membranes (2008), Appl. Biochem. Biotechnol., 151, 233-243.
[Do Rosario Freixo 2008] Do Rosario Freixo, M.; Karmali, A.; Arteiro, J.M. Production of polygalacturonase from Coriolus versicolor grown on tomato pomace and its chromatographic behaviour on immobilized metal chelates (2008), J. Ind. Microbiol. Biotechnol., 35, 475-484.
[Nakkeeran 2010] Nakkeeran, E.; Subramanian, R.; Umesh-Kumar, S. Purification of polygalacturonase from solid-state cultures of Aspergillus carbonarius (2010), J. Biosci. Bioeng., 109, 101-106.
[Jurick 2009] Jurick, W.M.; Vico, I.; McEvoy, J.L.; Whitaker, B.D.; Janisiewicz, W.; Conway, W.S. Isolation, purification, and characterization of a polygalacturonase produced in Penicillium solitum-decayed Golden Delicious apple fruit (2009), Phytopathology, 99, 636-641.
[Martos 2014] Martos, M.; Butiuk, A.; Rojas, N.; Hours, R. Purification and characterization of a polygalacturonase produced by Wickerhamomyces anomalus (2014), Braz. Arch. Biol. Technol., 57, 587-594.
[Argolo Santos Carvalho 2013] Argolo Santos Carvalho, H.; de Andrade Silva, E.M.; Carvalho Santos, S.; Micheli, F. Polygalacturonases from Moniliophthora perniciosa are regulated by fermentable carbon sources and possible post-translational modifications (2013), Fungal Genet. Biol., 60, 110-121.
[Li 2017] Li, Y.; Wang, Y.; Tu, T.; Zhang, D.; Ma, R.; You, S.; Wang, X.; Yao, B.; Luo, H.; Xu, B. Two acidic, thermophilic GH28 polygalacturonases from Talaromyces leycettanus JCM 12802 with application potentials for grape juice clarification (2017), Food Chem., 237, 997-1003 .
[Tu 2016] Tu, T.; Li, Y.; Su, X.; Meng, K.; Ma, R.; Wang, Y.; Yao, B.; Lin, Z.; Luo, H. Probing the role of cation-pi interaction in the thermotolerance and catalytic performance of endo-polygalacturonases (2016), Sci. Rep., 6, 38413 .